Receptor: WNT10B
Organism: Homo sapiens
Protein name: Protein Wnt-10b

Ligands in cell-cell communication lists:
- CER1 (Cerberus): listed by OmniPath ligrecextra; inhibition
- DKK1 (Dickkopf-related protein 1): listed by OmniPath ligrecextra; inhibition; PMID 11448771, 17804805, 22807036
- DKK2 (Dickkopf-related protein 2): listed by OmniPath ligrecextra; inhibition
- DKK4 (Dickkopf-related protein 4): listed by OmniPath ligrecextra; inhibition
- DRAXIN (Draxin): listed by OmniPath ligrecextra; inhibition
- FRZB (Secreted frizzled-related protein 3): listed by OmniPath ligrecextra; inhibition
- IGFBP4 (Insulin-like growth factor-binding protein 4): listed by OmniPath ligrecextra; inhibition
- NOTUM (Palmitoleoyl-protein carboxylesterase NOTUM): listed by OmniPath ligrecextra; inhibition
- PORCN (Protein-serine O-palmitoleoyltransferase porcupine): listed by OmniPath ligrecextra; stimulation
- RSPO1 (R-spondin-1): listed by OmniPath ligrecextra; stimulation
- RSPO2 (R-spondin-2): listed by OmniPath ligrecextra; stimulation
- RSPO3 (R-spondin-3): listed by OmniPath ligrecextra; stimulation
- RSPO4 (R-spondin-4): listed by OmniPath ligrecextra; stimulation
- SERPINF1 (Pigment epithelium-derived factor): listed by OmniPath ligrecextra; inhibition
- SFRP1 (Secreted frizzled-related protein 1): listed by OmniPath ligrecextra; inhibition
- SFRP2 (Secreted frizzled-related protein 2): listed by OmniPath ligrecextra; inhibition
- SFRP4 (Secreted frizzled-related protein 4): listed by OmniPath ligrecextra; inhibition
- SFRP5 (Secreted frizzled-related protein 5): listed by OmniPath ligrecextra; inhibition
- SOST (Sclerostin): listed by OmniPath ligrecextra; inhibition
- SOSTDC1 (Sclerostin domain-containing protein 1): listed by OmniPath ligrecextra; inhibition
- WIF1 (Wnt inhibitory factor 1): listed by OmniPath ligrecextra; inhibition